microRNA: hsa-miR-4501
Species: Homo sapiens
Database: miRTarBase
Content: experimentally tested microRNA to target interactions; genes are those of the organism named

Weak evidence from HITS-CLIP, PMID 19536157 (3):
- CERS4 (ceramide synthase 4)
- RANBP2 (RAN binding protein 2)
- FMNL2 (formin like 2)

Weak evidence from HITS-CLIP, PMID 23313552 (6):
BRWD1, IL6ST, IRS2, SNX19, WDR83OS, ZBTB7A

Weak evidence from HITS-CLIP, PMID 23824327 (5):
SMAD6 CHCHD5 PPM1L DCP2 POT1

Weak evidence from HITS-CLIP, PMID 27418678 (1):
- REEP3 (receptor accessory protein 3)

Weak evidence from PAR-CLIP, HITS-CLIP, PMID 21572407 (1):
- ATP7A (ATPase copper transporting alpha)

Weak evidence from PAR-CLIP, PMID 20371350 (5):
ARPP19, OPA3, SERBP1, SLC30A1, ZNF35

Weak evidence from PAR-CLIP, PMID 21572407 (9):
MAPRE2 LPGAT1 INTS2 PROX1 TMEM101 KLHL24 TMED4 KATNAL1 KDELR2

Weak evidence from PAR-CLIP, PMID 22012620 (2):
RPL28, HMBOX1

Weak evidence from PAR-CLIP, PMID 22100165 (2):
- USP37 (ubiquitin specific peptidase 37)
- H2BC8 (H2B clustered histone 8)

Weak evidence from PAR-CLIP, PMID 23446348 (2):
- DAZAP2 (DAZ associated protein 2)
- SUCNR1 (succinate receptor 1)

Weak evidence from PAR-CLIP, PMID 23592263 (19):
OTUB1, FOXK1, DPM2, ARID2, ATXN7L3B, ERH, KLF6, SIN3B, PURB, MTMR4, HIC2, ZFX, PEX26, EIF5, DDT, ITGB8, ANKRD33B, TNFAIP1, POLR2D

Weak evidence from PAR-CLIP, PMID 24398324 (3):
E2F6 LRIG2 ZNF664

Weak evidence from PAR-CLIP, PMID 26701625 (2):
DIAPH1 KDM6B

Weak evidence from PAR-CLIP, PMID 27292025 (1):
- POTED (POTE ankyrin domain family member D)
